Ascaridole
KEGG compound C09836

Properties:
- Formula: C10H16O2
- Exact mass: 168.1150
- Mol weight: 168.23

Classification:
- Lipids > PR  Prenol lipids > PR01 Isoprenoids > PR0102 C10 isoprenoids (monoterpenes) > PR010209 Menthane monoterpenoids
- Phytochemical compounds > Terpenoids > Monoterpenoids (C10) > Cyclic monoterpenes

Cross-references:
- CAS: 512-85-6
- PubChem: 12024
- KNApSAcK: C00003027
- NIKKAJI: J6.277D
